farnesylthiosalicylic acid
Mus musculus, Comparative Toxicogenomics Database, MeSH C093323

Farnesylthiosalicylic acid results in decreased phosphorylation of protein:
- Akt1, Mapk1, Mapk3, Raf1 (PMID 21504204)
